Pathway: protein lipoylation via endogenous pathway
Organism: Solibacter usitatus (strain Ellin6076)

Class: Protein modification

Sub-pathway: protein N(6)-(lipoyl)lysine from octanoyl-[acyl-carrier-protein]
Step 1 of 2: Octanoyltransferase, gene lipB (Acid_0913), UniProt Q02AK4, EC 2.3.1.181
  octanoyl-[ACP] + L-lysyl-[protein] = N(6)-octanoyl-L-lysyl-[protein] + holo-[ACP] + H(+) [RHEA:17665]
  Location: Cytoplasm
  Function: Catalyzes the transfer of endogenously produced octanoic acid from octanoyl-acyl-carrier-protein onto the lipoyl domains of lipoate-dependent enzymes. Lipoyl-ACP can also act as a substrate although octanoyl-ACP is likely to be the physiological substrate.
  Evidence for the pathway: by sequence model
